SLCO1C1 (Homo sapiens): relations recorded in Recon X
Pathway Commons derived these pairs by rule from the database's reactions. Any PMIDs belong to those reactions, and may not test the pair.

SLCO1C1 catalyses a step that follows the step catalysed by ABCC4 [PMID 9007731, 9334206, 11447229, 12507753, 12637526, 12835412]; CA1 [PMID 7574487, 9007731, 9334206, 11101628, 11172051, 11676494 and 2 more]; CA12 [PMID 7574487, 9007731, 9334206, 11101628, 11172051, 11676494 and 2 more]; CA13 [PMID 7574487, 9007731, 9334206, 11101628, 11172051, 11676494 and 2 more]; CA2 [PMID 7574487, 9007731, 9334206, 11101628, 11172051, 11676494 and 2 more]; CA3 [PMID 7574487, 9007731, 9334206, 11101628, 11172051, 11676494 and 2 more]; CA4 [PMID 7574487, 9007731, 9334206, 11101628, 11172051, 11676494 and 2 more]; CA7 [PMID 7574487, 9007731, 9334206, 11101628, 11172051, 11676494 and 2 more]; CA9 [PMID 7574487, 9007731, 9334206, 11101628, 11172051, 11676494 and 2 more]; RRM1 [PMID 9007731, 9334206, 12507753, 14722772]; RRM2 [PMID 9007731, 9334206, 12507753, 14722772]; RRM2B [PMID 9007731, 9334206, 12507753, 14722772]; SLC11A2 [PMID 9007731, 9334206, 11076394, 11076396, 12507753, 14579113]; SLC13A3 [PMID 9007731, 9334206, 11076394, 11076396, 12507753, 14579113]; SLC16A2 [PMID 7981683, 9007731, 9334206, 12507753, 12871948]; SLC26A1 [PMID 9007731, 9334206, 12507753, 12759755]; SLC26A11 [PMID 9007731, 9334206, 12507753, 12759755]; SLC26A2 [PMID 9007731, 9334206, 12507753, 12759755]; SLC26A3 [PMID 9007731, 9334206, 12507753, 12759755]; SLC26A7 [PMID 9007731, 9334206, 12507753, 12759755]; SLC26A9 [PMID 9007731, 9334206, 12507753, 12759755]; SLC4A1 [PMID 9007731, 9334206, 11302728, 12027221, 12507753, 14722772]; SLC4A10 [PMID 9007731, 9334206, 12507753, 14722772]; SLC4A2 [PMID 9007731, 9334206, 11302728, 12027221, 12507753, 14722772]; SLC4A7 [PMID 9007731, 9334206, 10993873, 11875267, 12507753, 14722772].
SLCO1C1 catalyses a step that follows the step catalysed by SLC4A8 [PMID 9007731, 9334206, 12507753, 14722772]; SLC4A9 [PMID 9007731, 9334206, 11302728, 12027221, 12507753, 14722772]; SLC7A9 [PMID 9007731, 9334206, 11076394, 11076396, 12507753, 14579113]; SLCO1A2 [PMID 8787677, 9007731, 9334206, 12507753]; SLCO1B1 [PMID 9007731, 9334206, 10358072, 12507753]; SLCO2A1 [PMID 8787677, 9007731, 9334206, 12507753]; SLCO2B1 [PMID 9007731, 9334206, 12507753]; SLCO3A1 [PMID 8787677, 9007731, 9334206, 12507753]; SLCO4A1 [PMID 8787677, 9007731, 9334206, 12507753]; SULT1E1 [PMID 8185618, 9007731, 9334206, 11535246, 12507753].
SLCO1C1 catalyses a step that precedes the step catalysed by ABCC4 [PMID 9007731, 9334206, 11447229, 12507753, 12637526, 12835412]; ACACA [PMID 9007731, 9334206, 12507753]; ACACB [PMID 9007731, 9334206, 12507753]; CA1 [PMID 7574487, 9007731, 9334206, 11101628, 11172051, 11676494 and 2 more]; CA12 [PMID 7574487, 9007731, 9334206, 11101628, 11172051, 11676494 and 2 more]; CA13 [PMID 7574487, 9007731, 9334206, 11101628, 11172051, 11676494 and 2 more]; CA2 [PMID 7574487, 9007731, 9334206, 11101628, 11172051, 11676494 and 2 more]; CA3 [PMID 7574487, 9007731, 9334206, 11101628, 11172051, 11676494 and 2 more]; CA4 [PMID 7574487, 9007731, 9334206, 11101628, 11172051, 11676494 and 2 more]; CA7 [PMID 7574487, 9007731, 9334206, 11101628, 11172051, 11676494 and 2 more]; CA9 [PMID 7574487, 9007731, 9334206, 11101628, 11172051, 11676494 and 2 more]; CAD [PMID 9007731, 9334206, 12507753]; RRM1 [PMID 9007731, 9334206, 12507753, 14722772]; RRM2 [PMID 9007731, 9334206, 12507753, 14722772]; RRM2B [PMID 9007731, 9334206, 12507753, 14722772]; SLC11A2 [PMID 9007731, 9334206, 11076394, 11076396, 12507753, 14579113]; SLC13A3 [PMID 9007731, 9334206, 11076394, 11076396, 12507753, 14579113]; SLC16A2 [PMID 7981683, 9007731, 9334206, 12507753, 12871948]; SLC26A1 [PMID 9007731, 9334206, 12507753, 12759755]; SLC26A11 [PMID 9007731, 9334206, 12507753, 12759755]; SLC26A2 [PMID 9007731, 9334206, 12507753, 12759755]; SLC26A3 [PMID 9007731, 9334206, 12507753, 12759755]; SLC26A7 [PMID 9007731, 9334206, 12507753, 12759755]; SLC26A9 [PMID 9007731, 9334206, 12507753, 12759755]; SLC4A1 [PMID 9007731, 9334206, 11302728, 12027221, 12507753, 14722772].
SLCO1C1 catalyses a step that precedes the step catalysed by SLC4A10 [PMID 9007731, 9334206, 12507753, 14722772]; SLC4A2 [PMID 9007731, 9334206, 11302728, 12027221, 12507753, 14722772]; SLC4A7 [PMID 9007731, 9334206, 10993873, 11875267, 12507753, 14722772]; SLC4A8 [PMID 9007731, 9334206, 12507753, 14722772]; SLC4A9 [PMID 9007731, 9334206, 11302728, 12027221, 12507753, 14722772]; SLC7A9 [PMID 9007731, 9334206, 11076394, 11076396, 12507753, 14579113]; SLCO1A2 [PMID 8787677, 9007731, 9334206, 12507753]; SLCO1B1 [PMID 9007731, 9334206, 10358072, 12507753]; SLCO2A1 [PMID 8787677, 9007731, 9334206, 12507753]; SLCO2B1 [PMID 9007731, 9334206, 12507753]; SLCO3A1 [PMID 8787677, 9007731, 9334206, 12507753]; SLCO4A1 [PMID 8787677, 9007731, 9334206, 12507753]; STS [PMID 2668275, 6957717, 9007731, 9334206, 12507753]; UGT1A1 [PMID 7263841, 8405382, 9007731, 9334206, 12507753].
SLCO1C1 controls transport of the chemical 17beta-estradiol 3-glucosiduronic acid [PMID 9007731, 9334206, 12507753]; 3,3',5-triiodo-L-thyronine [PMID 9007731, 9334206, 12507753]; L-thyroxine [PMID 9007731, 9334206, 10358072, 10601278, 10873595, 11316767 and 4 more]; estrone 3-sulfate(1-) [PMID 9007731, 9334206, 12507753]; hydrogencarbonate [PMID 9007731, 9334206, 12507753].